One subsystem of iECDH1ME8569_1439, a genome-scale metabolic model of Escherichia coli DH1: 11 reactions and 42 genes.
The model file names no subsystems; reactions are grouped by the subsystem or pathway that their identifiers have in BiGG, VMH, KEGG or MetaCyc, so a group may be only a fragment of its pathway.

- Acetate + ATP + CoA → Acetyl-CoA + AMP + Diphosphate in the cytosol. Acetyl-CoA synthetase (EC 6.2.1.1), encoded by acs.
- Acetaldehyde + CoA + NAD+ ⇌ Acetyl-CoA + H+ + NADH in the cytosol. Acetaldehyde dehydrogenase (acetylating) (EC 1.2.1.10), encoded by mhpF or adhE.
- CoA + 2 Flavodoxin semi oxidized + Pyruvate ⇌ Acetyl-CoA + CO2 + 2 Flavodoxin reduced + H+ in the cytosol. Pyruvate synthase, encoded by (fldA and ydbK) or (fldB and ydbK).
- Acetyl-CoA + Phosphate ⇌ Acetyl phosphate + CoA in the cytosol. Phosphotransacetylase (EC 2.3.1.8), encoded by pta or eutD.
- Acetate + ATP ⇌ Acetyl phosphate + ADP in the cytosol. Acetate kinase (EC 2.7.2.15, 2.7.2.1), encoded by tdcD or ackA or purT.
- Ethanol + NAD+ ⇌ Acetaldehyde + H+ + NADH in the cytosol. Alcohol dehydrogenase (ethanol) (EC 1.1.1.71, 1.1.1.1), encoded by adhP or adhE or frmA.
- D-Lactate + NAD+ ⇌ H+ + NADH + Pyruvate in the cytosol. D-lactate dehydrogenase (EC 1.1.1.28), encoded by dld or ldhA.
- CoA + Pyruvate → Acetyl-CoA + Formate in the cytosol. Pyruvate formate lyase (EC 2.3.1.54), encoded by (pflA and pflB) or (pflA and tdcE) or (pflD and pflC) or ((pflA and pflB) and yfiD).
- Formate + H+ → CO2 + Hydrogen in the cytosol. Formate-hydrogen lyase, encoded by (fdhF and (hyfA and hyfB and hyfC and hyfD and hyfE and hyfF and hyfG and hyfH and hyfI and hyfJ)) or (fdhF and (hycG and hycF and hycE and hycD and hycC and hycB)). Closed in the default model.
- CoA + Flavodoxin (oxidized) - obsolete + H+ + Pyruvate → Acetyl-CoA + CO2 + Flavodoxin (reduced) - obsolete in the cytosol. Pyruvate flavodoxin oxidoreductase (EC 1.2.7.-, 1.2.7.1), encoded by (EcDH1_2953 and EcDH1_2268) or (EcDH1_0797 and EcDH1_2268).
- H+ + Oxaloacetate → CO2 + Pyruvate in the cytosol. Oxaloacetate decarboxylase (EC 4.1.1.3, 1.1.1.38, 1.1.1.40), encoded by eda.

Genes: mhpF, adhE, acs, tdcD, ackA, purT, adhP, frmA, fdhF, hyfA, hyfB, hyfC, hyfD, hyfE, hyfF, hyfG, hyfH, hyfI, hyfJ, hycG, hycF, hycE, hycD, hycC, hycB, dld, ldhA, eda, pflA, pflB, tdcE, pflD, pflC, yfiD, fldA, ydbK, fldB, pta, eutD, EcDH1_2953, EcDH1_2268, EcDH1_0797

Subsystem: Pyruvate metabolism